Compound: Ethyl cinnamate
KEGG compound C06359
Also called: 3-Phenylpropenoic acid ethyl

## Properties
  Formula: C11H12O2
  Exact mass: 176.0837
  Mol weight: 176.21

## Reactions
  trans-Cinnamoyl beta-D-glucoside + Ethanol <=> Ethyl cinnamate + D-Glucose (R04410, EC 2.3.1.152)

## Cross-references
  CAS: 103-36-6
  PubChem: 8595
  KNApSAcK: C00035614
  NIKKAJI: J45.977A
